Relations of Homo sapiens CACNA2D4 in HumanCyc, through Pathway Commons
Pathway Commons derived these pairs by rule from the database's reactions. Any PMIDs belong to those reactions, and may not test the pair.

CACNA2D4 catalyses a step that follows the step catalysed by SLC24A1; SLC8A3.
CACNA2D4 catalyses a step that precedes the step catalysed by SLC24A1; SLC8A3.
CACNA2D4 controls transport of the chemical calcium(2+).